# Phenylacetylglycine dimethylamide
KEGG compound C12958
Also called: Ralgin

[Properties]
- Formula: C12H16N2O2
- Exact mass: 220.1212
- Mol weight: 220.2676

[Comment]
- Same as: D01508

[Cross-references]
- CAS: 3738-06-5
- PubChem: 583347
- ChEBI: 31993
- NIKKAJI: J28.823C
